Reactions recorded in ECMDB (Escherichia coli K-12 MG1655)

Shikimic acid + NADP => 3-dehydroshikimate + NADPH (PMID 22102590)
Phosphoenolpyruvic acid + D-Erythrose 4-phosphate + Water => 2-Dehydro-3-deoxy-D-arabino-heptonate 7-phosphate + Inorganic phosphate (PMID 22102590)
Adenosine triphosphate + Shikimic acid => ADP + Shikimate 3-phosphate (PMID 22102590)
Arsenate + glutaredoxin => Arsenite + glutaredoxin disulfide + Water (PMID 22102590)
6-Phospho-beta-D-glucosyl-(1,4)-D-glucose + Water => D-Glucose + Glucose 6-phosphate (PMID 22102590)
A phenol sulfate + Water => a phenol + Sulfate (PMID 22102590)
Adenosine triphosphate + L-Aspartic acid + L-Glutamine + Water => Adenosine monophosphate + Pyrophosphate + L-Asparagine + L-Glutamate (PMID 22102590)
L-Asparagine + Water => L-Aspartic acid + Ammonia (PMID 22102590)
Adenosine triphosphate + Citrulline + L-Aspartic acid => Adenosine monophosphate + Pyrophosphate + 2-(N(omega)-L-arginino)succinate (PMID 22102590)
Succinyl-CoA + L-Arginine => CoA + N2-Succinyl-L-arginine (PMID 22102590)
N2-Succinyl-L-arginine + 2 Water => N2-Succinyl-L-ornithine + 2 Ammonia + Carbon dioxide (PMID 22102590)
N2-Succinyl-L-glutamic acid 5-semialdehyde + NAD + Water => N-Succinyl-L-glutamate + NADH (PMID 22102590)
N-Succinyl-L-glutamate + Water => Succinic acid + L-Glutamate (PMID 22102590)
Acetyl-CoA + an alkane-alpha,omega-diamine => CoA + an N-acetyldiamine (PMID 22102590)
Adenosine triphosphate + Water + K(+)(Out) => ADP + Inorganic phosphate + K(+)(In) (PMID 22102590)
Adenosine triphosphate + Water + Mg(2+)(Out) => ADP + Inorganic phosphate + Mg(2+)(In) (PMID 22102590)
Acyl-CoA + Acetic acid => a fatty acid anion + Acetyl-CoA (PMID 22102590)
2 Acetyl-CoA => CoA + Acetoacetyl-CoA (PMID 22102590)
Adenosine triphosphate + Water + H(+)(In) => ADP + Inorganic phosphate + H(+)(Out) (PMID 22102590)
Adenosine triphosphate + Water + Cd(2+)(In) => ADP + Inorganic phosphate + Cd(2+)(Out) (PMID 22102590)
Adenosine triphosphate + Water + Zn(2+)(In) => ADP + Inorganic phosphate + Zn(2+)(Out) (PMID 22102590)
L-Valine + Pyruvic acid => a-Ketoisovaleric acid + L-Alanine (PMID 22102590)
UDP-Glucose + (1,4-beta-D-glucosyl)(n) => Uridine 5'-diphosphate + (1,4-beta-D-glucosyl)(n+1) (PMID 22102590)
Choline + acceptor => Betaine aldehyde + reduced acceptor (PMID 22102590)
Betaine aldehyde + NAD + Water => Betaine + NADH (PMID 22102590)
A beta-D-glucuronoside + Water => D-Glucuronic acid + an alcohol (PMID 22102590)
S-adenosyl-L-methionine + 8-Amino-7-oxononanoate => S-Adenosyl-4-methylthio-2-oxobutanoate + 7,8-Diaminononanoate (PMID 22102590)
Dethiobiotin + Hydrogen sulfide + 2 S-adenosyl-L-methionine => Biotin + 2 L-Methionine + 2 5'-Deoxyadenosine (PMID 22102590)
alpha-Ketoglutarate + L-Glutamine + Hydrogen ion + NADPH => 2 L-Glutamate + NADP (R00114; PMID 21988831)
S-adenosyl-L-methionine + Malonyl-CoA => S-Adenosylhomocysteine + malonyl-CoA methyl ester (PMID 22102590)
Adenosine triphosphate + 7,8-Diaminononanoate + Carbon dioxide => ADP + Inorganic phosphate + Dethiobiotin (PMID 22102590)
6-carboxyhexanoyl-CoA + L-Alanine => 8-Amino-7-oxononanoate + CoA + Carbon dioxide (PMID 22102590)
Pimelyl-[acyl-carrier protein] methyl ester + Water => pimelyl-[acyl-carrier protein] + Methanol (PMID 22102590)
Adenosine triphosphate + Biotin + apo-[acetyl-CoA:carbon-dioxide ligase (ADP-forming)] => Adenosine monophosphate + Pyrophosphate + [acetyl-CoA:carbon-dioxide ligase (ADP-forming)] (PMID 22102590)
Adenosine triphosphate + Water + vitamin B12(Out) => ADP + Inorganic phosphate + vitamin B12(In) (PMID 22102590)
Adenosine triphosphate + Cob(I)yrinate a,c diamide => Triphosphate + Adenosylcob(III)yrinic acid a,c-diamide (PMID 22102590)
Adenosine triphosphate + Cobinamide => Triphosphate + Adenosyl cobinamide (PMID 22102590)
Chorismate + L-Glutamine <=> 4-Amino-4-deoxychorismate + L-Glutamate (R01716; PMID 22102590, 21988831)
Inorganic phosphate + Oxalacetic acid => Water + Phosphoenolpyruvic acid + Carbonic acid (PMID 22102590)
2 Adenosine triphosphate + L-Glutamine + Carbonic acid + Water => 2 ADP + Inorganic phosphate + L-Glutamate + Carbamoylphosphate (PMID 22102590)
A tRNA precursor + 2 Cytidine triphosphate + Adenosine triphosphate => a tRNA with a 3' CCA end + 3 Pyrophosphate (PMID 22102590)
Adenosine triphosphate + Water + heme(In) => ADP + Inorganic phosphate + heme(Out) (PMID 22102590)
CDP-diacylglycerol + Water => Cytidine monophosphate + phosphatidate (PMID 22102590)
Cytidine triphosphate + phosphatidate => Pyrophosphate + CDP-diacylglycerol (PMID 22102590)
S-adenosyl-L-methionine + phospholipid olefinic fatty acid => S-Adenosylhomocysteine + phospholipid cyclopropane fatty acid (PMID 22102590)
Protein L-glutamate O(5)-methyl ester + Water => protein L-glutamate + Methanol (PMID 22102590)
S-adenosyl-L-methionine + protein L-glutamate => S-Adenosylhomocysteine + protein L-glutamate methyl ester (PMID 22102590)
Acetyl-CoA + Citric acid => Acetic acid + (3S)-Citryl-CoA (PMID 22102590)
Acetyl-CoA + Water + Oxalacetic acid => Citric acid + CoA (PMID 22102590)
Adenosine triphosphate + Acetic acid + [citrate (pro-3S)-lyase](thiol form) => Adenosine monophosphate + Pyrophosphate + [citrate (pro-3S)-lyase](acetyl form) (PMID 22102590)
2'-(5-Triphosphoribosyl)-3'-dephospho-CoA + citrate lyase apo-[acyl-carrier-protein] => citrate lyase holo-[acyl-carrier-protein] + Pyrophosphate (PMID 22102590)
2 Phosphatidylglycerol => diphosphatidylglycerol + Glycerol (PMID 22102590)
Adenosine triphosphate + (R)-pantothenate => ADP + (R)-4'-phosphopantothenate (PMID 22102590)
4-Phosphopantothenoylcysteine => pantotheine 4'-phosphate + Carbon dioxide (PMID 22102590)
Cytidine triphosphate + (R)-4'-phosphopantothenate + L-Cysteine => Cytidine monophosphate + Pyrophosphate + 4-Phosphopantothenoylcysteine (PMID 22102590)
Adenosine triphosphate + pantotheine 4'-phosphate => Pyrophosphate + 3'-dephospho-CoA (PMID 22102590)
Adenosine triphosphate + 3'-dephospho-CoA => ADP + CoA (PMID 22102590)
Adenosylcobalamin + Water => Adenosylcobalamin + Inorganic phosphate (PMID 22102590)
Ribose-1-phosphate <=> D-Ribose-5-phosphate (PMID 22102590, 21988831)
N1-(5-Phospho-a-D-ribosyl)-5,6-dimethylbenzimidazole + Water => alpha-ribazole + Inorganic phosphate (PMID 22102590)